Pathway figure: Nucleotides fuel cancer cell growth and proliferation
Paper: Nucleotide metabolism: a pan-cancer metabolic dependency. Nicholas J. Mullen, et al. Nat Rev Cancer. 2023 Mar 27 :1-20. PMC10041518, F2
Candidate Homo sapiens genes, from OCR of the figure and alias matching: MYC, HIF1A, DHFR, OGT, CDA, DHODH, C3, ME1

Caption: a, Deoxythymidine triphosphate (dTTP) is required for the synthesis of DNA. Depletion of dTTP by the inhibition of thymidine synthase (TS) results in the accumulation of deoxyuridine triphosphate (dUTP) and an increase in the dUTP-to-dTTP ratio. As DNA polymerases cannot distinguish dUTP from dTTP, this leads to widespread misincorporation of uracil and a massive DNA damage response, ultimately resulting in thymineless death. b, Nucleotide triphosphates (NTPs) are required for the synthesis of RNA; inhibition of dihydroorotate dehydrogenase (DHODH) or inosine monophosphate dehydrogenase (IMPDH) depletes NTPs and disrupts RNA transcription. DHODH inhibition by brequinar (BQ) or leflunomide (Lef) impairs the productive elongation of RNA polymerase II (Pol II) by an unknown mechanism and thereby inhibits oncogenic transcription. Pol II pause release is normally triggered by positive transcription elongation factor B (P-TEFB), which phosphorylates DSIF and NELF; this causes DSIF to promote elongation and results in the dissociation of NELF (left). Pyrimidine depletion using BQ or Lef or purine depletion using mycophenolic acid (MPA) disrupt ribosomal RNA (rRNA) synthesis by starving RNA Pol I of NTP substrates and thereby hinder ribogenesis and the translation of oncogenic proteins (right). c, Uridine triphosphate (UTP) is required for the synthesis of uridine diphosphate N-acetylglucosamine (UDP-GlcNAc), the substrate for O-GlcNAcylation of proteins by O-GlcNAc transferase (OGT). O-GlcNAcylation of various proteins, including MYC, hypoxia-inducible factor 1α (HIF1α) and phosphofructokinase 1 (PFK1), promotes cancer progression by diverse mechanisms. d, Generation of mitochondrial reactive oxygen species (mitoROS) requires high-energy electrons, either derived from α-ketoglutarate (αKG) via the TCA cycle or from DHODH via reduced coenzyme Q. DHODH-dependent mitoROS generation thus frees up αKG to produce cytosolic NADPH and reduced glutathione (GSH) via a pathway involving malate dehydrogenase 1 (MDH1) and malic enzyme 1 (ME1), allowing for control of cytosolic oxidative stress. Deoxyuridine (dU) produced downstream of DHODH serves as another cytosolic reactive oxygen species (ROS) quenching agent. Blockade of dU synthesis by inhibition of DHODH or cytidine deaminase (CDA) by the CDA inhibitor tetrahydrouridine (THU) accentuates oxidative and endoplasmic reticulum (ER) stress upon treatment with thapsigargin. 5,10-MTHF, 5,10-methylenetetrahydrofolate; 5-FU, 5-fluorouracil; CIII, complex III; CIV, complex IV; CTP, cytidine triphosphate; dC, deoxycytidine; DHF, dihydrofolate; DHFR, dihydrofolate reductase; DHO, dihydroorotate; dTMP, deoxythymidine monophosphate; dUMP, deoxyuridine monophosphate; GSSG, oxidized glutathione; MTX, methotrexate; MUC1, mucin 1; OAA, oxaloacetate; Pem, pemetrexed; PyrDNP, pyrimidine de novo pathway; rC, cytidine; rU, uridine; THF, tetrahydrofolate; UDP, uridine diphosphate; UGGP, UDP-glucose/galactose pyrophosphorylase; UMP, uridine monophosphate.
